An enzyme

[Reaction]
- cephalosporin C + H2O = deacetylcephalosporin C + acetate

[Reactions in KEGG]
- Cephalosporin C + H2O <=> Deacetylcephalosporin C + Acetate (R03062)

[Substrates]
- cephalosporin C; H2O

[Products]
- deacetylcephalosporin C; acetate

[Pathways]
- Penicillin and cephalosporin biosynthesis (map00311)
- Biosynthesis of secondary metabolites (map01110)

The enzyme described above: cephalosporin-C deacetylase
EC 3.1.1.41
Class: Hydrolases > Acting on ester bonds > Carboxylic-ester hydrolases
Systematic name: cephalosporin-C acetylhydrolase
Also called: cephalosporin C acetyl-hydrolase; cephalosporin C acetylase; cephalosporin acetylesterase; cephalosporin C acetylesterase; cephalosporin C acetyl-esterase; cephalosporin C deacetylase

[Comment]
- Hydrolyses the acetyl ester bond on the 10-position of the antibiotic cephalosporin C.

[Orthologs]
- cephalosporin-C deacetylase (cah, K01060)

[History]
- EC 3.1.1.41 created 1976

[References]
- Fujisawa Y et al. New findings on cephalosporin C biosynthesis. Nat New Biol 246:154-5 (1973) PMID:4519146
